Pathway: chorismate biosynthesis
Organism: Mycobacterium sp. (strain MCS)

Class: Metabolic intermediate biosynthesis

Sub-pathway: chorismate from D-erythrose 4-phosphate and phosphoenolpyruvate
Step 6 of 7: 3-phosphoshikimate 1-carboxyvinyltransferase, gene aroA (Mmcs_1362), UniProt Q1BCB0, EC 2.5.1.19
  3-phosphoshikimate + phosphoenolpyruvate => 5-O-(1-carboxyvinyl)-3-phosphoshikimate + phosphate [RHEA:21256]
  Location: Cytoplasm
  Function: Catalyzes the transfer of the enolpyruvyl moiety of phosphoenolpyruvate (PEP) to the 5-hydroxyl of shikimate-3-phosphate (S3P) to produce enolpyruvyl shikimate-3-phosphate and inorganic phosphate.
  Evidence for the pathway: by sequence model
Step 7 of 7: Chorismate synthase, gene aroC (Mmcs_2352), UniProt Q1B9H4, EC 4.2.3.5
  5-O-(1-carboxyvinyl)-3-phosphoshikimate = chorismate + phosphate [RHEA:21020]
  Cofactors: FMNH2
  Evidence for the pathway: by sequence model
